veliparib
Homo sapiens, Comparative Toxicogenomics Database, MeSH C521013

Veliparib results in increased expression of protein:
- H2AX (PMID 21917757)
- PARP1 (PMID 19823047)

Veliparib results in decreased activity of protein:
- PARP1 (PMID 17505006)
- PARP2 (PMID 19143569)

Veliparib results in increased activity of protein:
- ATM (PMID 21917757)

Veliparib affects the localization of protein:
- EGFR (PMID 21719137)

Veliparib results in increased expression of protein modified form:
- H2AX (PMID 27694308)

Veliparib results in increased expression of protein mutant form:
- PARP1 (PMID 27694308)

Veliparib binds to protein:
- PARP10 (PMID 28001384)

Interactions in context:
- ABCB1 protein results in increased transport of veliparib (PMID 21436403)
- veliparib promotes the reaction [Hydrogen Peroxide results in increased phosphorylation of AKT1 protein] (PMID 30296409)
- veliparib promotes the reaction [Nitroprusside results in increased phosphorylation of AKT1 protein] (PMID 30296409)
- veliparib results in increased phosphorylation of and results in increased activity of ATM protein (PMID 21917757)
- BAK1 protein results in increased susceptibility to [Methylnitronitrosoguanidine co-treated with veliparib] (PMID 18376143)
- BAX protein results in increased susceptibility to [Methylnitronitrosoguanidine co-treated with veliparib] (PMID 18376143)
- BCL2L1 protein results in decreased susceptibility to [Methylnitronitrosoguanidine co-treated with veliparib] (PMID 18376143)
- BRCA1 affects the susceptibility to veliparib (PMID 21633166)
- BRCA1 protein results in decreased susceptibility to veliparib (PMID 21707865)
- BRCA2 affects the susceptibility to veliparib (PMID 21633166)
- CDK12 protein affects the susceptibility to veliparib (PMID 27880910)
- CYP1A2 protein results in increased metabolism of veliparib (PMID 21436403)
- CYP2C19 protein results in increased metabolism of veliparib (PMID 21436403)
- CYP2D6 protein results in increased metabolism of veliparib (PMID 21436403)
- CYP3A4 protein results in increased metabolism of veliparib (PMID 21436403)
- EGFR protein results in decreased susceptibility to veliparib (PMID 21912620)
- ERCC1 protein promotes the reaction [veliparib promotes the reaction [Camptothecin results in increased expression of H2AX protein]] (PMID 21227924)
- ERCC4 protein promotes the reaction [veliparib promotes the reaction [Camptothecin results in increased expression of H2AX protein]] (PMID 21227924)
- veliparib promotes the reaction [ERCC6 protein affects the susceptibility to potassium bromate] (PMID 25136123)
- benzyloxycarbonylleucyl-leucyl-leucine aldehyde inhibits the reaction [veliparib promotes the reaction [Camptothecin results in increased expression of H2AX protein]] (PMID 21227924)
- TDP1 protein inhibits the reaction [veliparib promotes the reaction [Camptothecin results in increased expression of H2AX protein]] (PMID 21227924)
- [veliparib co-treated with Topotecan] results in increased expression of H2AX protein (PMID 21795476)
- veliparib inhibits the reaction [PARP1 protein mutant form results in increased expression of H2AX protein modified form] (PMID 27694308)
- veliparib promotes the reaction [Camptothecin results in increased expression of H2AX protein] (PMID 21227924)
- [veliparib results in increased expression of PARP1 protein] which results in increased expression of H2AX protein (PMID 17505006)
- MPG protein promotes the reaction [veliparib results in increased susceptibility to Temozolomide] (PMID 21377995)
- MRE11 protein results in decreased susceptibility to veliparib (PMID 21300766)
- PARP1 protein affects the susceptibility to [Temozolomide co-treated with veliparib] (PMID 19825992)
- veliparib binds to and results in decreased activity of PARP1 protein (PMID 28001384)
- veliparib inhibits the reaction [Hydrogen Peroxide affects the reaction [PARP1 protein mutant form affects the abundance of NAD]] (PMID 27694308)
- veliparib inhibits the reaction [PARP1 protein mutant form affects the abundance of NAD] (PMID 27694308)
- veliparib inhibits the reaction [PARP1 protein mutant form results in increased expression of RPA2 protein modified form] (PMID 27694308)
- PARP2 protein binds to veliparib (PMID 20092359)
- veliparib binds to and results in decreased activity of PARP2 protein (PMID 28001384)
- veliparib affects the reaction [[XRCC1 protein affects the susceptibility to Camptothecin] which affects the abundance of NAD] (PMID 35778544)

Effects on cell and tissue processes:
- veliparib affects the reaction [XRCC1 protein affects the reaction [Camptothecin results in increased cell death]], in HeLa Cells (PMID 35778544)
- [veliparib co-treated with Camptothecin] results in increased cell death, in HeLa Cells (PMID 35778544)
- [dinaciclib results in increased susceptibility to veliparib] which results in decreased cell growth, in Breast, Cell Line, Tumor (PMID 27880910)
- veliparib inhibits the reaction [Hydrogen Peroxide results in decreased cellular metabolic process], in Cervix Uteri, Cell Line, Tumor (PMID 30296409)
- veliparib inhibits the reaction [Nitroprusside results in decreased cellular metabolic process], in Cervix Uteri, Cell Line, Tumor (PMID 30296409)
- veliparib affects cellular response to UV-B, in HaCaT Cells (PMID 33562002)
- [veliparib affects cellular response to UV-B] which results in decreased nucleotide-excision repair, in HaCaT Cells (PMID 33562002)
- [[veliparib affects cellular response to UV-B] which results in decreased nucleotide-excision repair] which results in increased abundance of Pyrimidine Dimers, in HaCaT Cells (PMID 33562002)
- veliparib inhibits the reaction [PARP1 protein mutant form results in increased mitotic G2 DNA damage checkpoint signaling], in HeLa Cells (PMID 27694308)
- [Benzoates analog results in increased susceptibility to veliparib] which results in increased negative regulation of cell population proliferation, in Myeloid Cells, Cell Line, Tumor (PMID 29472718)
- veliparib inhibits the reaction [Hydrogen Peroxide results in increased positive regulation of apoptotic process], in Keratinocytes, Cell Line (PMID 26383629)
- veliparib inhibits the reaction [PARP1 protein mutant form results in increased positive regulation of apoptotic process], in HeLa Cells (PMID 27694308)
- veliparib inhibits the reaction [PARP1 protein mutant form results in decreased positive regulation of cell population proliferation], in HeLa Cells (PMID 27694308)
- veliparib promotes the reaction [2-chloroethyl ethyl sulfide results in decreased positive regulation of cell population proliferation], in Keratinocytes, Cell Line (PMID 26383629)
- veliparib promotes the reaction [Mechlorethamine results in decreased positive regulation of cell population proliferation], in Keratinocytes, Cell Line (PMID 26383629)
- veliparib promotes the reaction [Mustard Gas results in decreased positive regulation of cell population proliferation], in Keratinocytes, Cell Line (PMID 26383629)
- veliparib inhibits the reaction [2-chloroethyl ethyl sulfide results in increased positive regulation of NAD+ ADP-ribosyltransferase activity], in Keratinocytes, Cell Line (PMID 26383632)
- veliparib inhibits the reaction [Hydrogen Peroxide results in increased positive regulation of NAD+ ADP-ribosyltransferase activity], in Keratinocytes, Cell Line (PMID 26383632)
- veliparib inhibits the reaction [Hydrogen Peroxide results in increased positive regulation of NAD+ ADP-ribosyltransferase activity], in HeLa Cells (PMID 27694308)
- veliparib inhibits the reaction [[Hydrogen Peroxide results in increased positive regulation of NAD+ ADP-ribosyltransferase activity] which results in decreased abundance of NAD], in HeLa Cells (PMID 27694308)
- veliparib inhibits the reaction [[Hydrogen Peroxide results in increased positive regulation of NAD+ ADP-ribosyltransferase activity] which results in increased abundance of Poly Adenosine Diphosphate Ribose], in HeLa Cells (PMID 27694308)
- veliparib inhibits the reaction [2-chloroethyl ethyl sulfide results in increased positive regulation of NAD metabolic process], in Keratinocytes, Cell Line (PMID 26383629)
- veliparib inhibits the reaction [[2-chloroethyl ethyl sulfide results in increased positive regulation of NAD metabolic process] which results in decreased abundance of NAD], in Keratinocytes, Cell Line (PMID 26383629)
- veliparib inhibits the reaction [Hydrogen Peroxide results in increased positive regulation of NAD metabolic process], in Keratinocytes, Cell Line (PMID 26383629)
- veliparib inhibits the reaction [[Hydrogen Peroxide results in increased positive regulation of NAD metabolic process] which results in decreased abundance of NAD], in Keratinocytes, Cell Line (PMID 26383629)
- veliparib inhibits the reaction [Hydrogen Peroxide results in increased positive regulation of necrotic cell death], in Keratinocytes, Cell Line (PMID 26383629)
- veliparib inhibits the reaction [PARP1 protein mutant form results in increased positive regulation of necrotic cell death], in HeLa Cells (PMID 27694308)
- veliparib inhibits the reaction [2-chloroethyl ethyl sulfide results in increased protein poly-ADP-ribosylation], in Keratinocytes, Cell Line (PMID 26383632)
- veliparib inhibits the reaction [Hydrogen Peroxide results in increased protein poly-ADP-ribosylation], in Keratinocytes, Cell Line (PMID 26383632)
